Effect of dapagliflozin on diabetic patients with cardiovascular disease via MAPK signalling pathway
Effect of dapagliflozin on diabetic patients with cardiovascular disease via MAPK signalling pathway. Zhaodi Yue, et al. J Cell Mol Med. 2021 Aug;25(15):7500-7512. PMC8335696, F7

MAPK signalling pathway influenced by dapagliflozin. The red nodes represent the key targets, the yellow nodes represent common targets of dapagliflozin, T2DM and CVD targets, and the blue nodes represent the other targets of this pathway. Dapagliflozin mainly affects the classical MAPK signalling pathway and p38/MAPK signalling pathway. As for the classical MAPK signalling pathway, dapagliflozin acts on EGFR and PDGFR on the cell membrane, affecting the activation of GRB2, SOS, Ras, Raf, MAP2K1 and phosphorylation of MAPK1 and MAPK3 and finally causing changes in angiogenesis, cell apoptosis and cell proliferation. In the p38/MAPK signalling pathway, dapagliflozin acts on MAPK14, and when MAPK14 enters the nucleus, it affects the transcription and then regulates cell survival, proliferation, differentiation and other processes

Text mining of the figure suggests these Homo sapiens genes: EGFR, ICAM1, SELE, GRB2, MYD88, JAK2, IRAK4, IRAK1, STAT3, MAP2K1, TAB2, TAB1, MAPK10, ETS1, ELK1, SRF, MAPK14, MMP1, VCAM1
Text mining of the figure suggests these Mus musculus genes: Il1, Egfr, Icam1, Sele, Grb2, Myd88, Jak2, Irak4, Irak1, ras, Stat3, Tab2, Tab1, Mapk10, Ets1, Srf, Mapk14, Aap, Vcam1
